Pathway figure: GAS6 and representative TAM family receptor
Paper: GAS6/TAM Pathway Signaling in Hemostasis and Thrombosis. Luke A. Law, et al. Front Med (Lausanne). 2018;5:137. PMC5954114, F1
Text mining of the figure suggests these Homo sapiens genes: GAS6, GLA, EGF, TAM

Caption: GAS6 and representative TAM family receptor. This schematic represents the components of GAS6 and the TAM receptors. EGF, epidermal growth factor; FNIII, fibronectin III; Ig, immunoglobulin; LG, laminin G-like.
